Caption: Arginine Thiazolidine Carboxylate (ATC) enters and is divided into TC and arginine. TC contributes for Glutathione (GSH) formation, which stimulates adenylyl cyclase, resulting in the production of cAMP. cAMP/PKA activates NSE to produce NAADP, releasing Ca2+ from lysosome-related acidic organelles. NAADP-mediated increase of intracellular Ca2+ levels results in the activation of NOS. At this moment, arginine is provided as a substrate for Nitric Oxide syntase (NOS). Resulting Nitric Oxide (NO) synthesis activate guanylyl cyclase (GC)/protein kinase G (PKG). PKG activates CD38 to produce cADPR. cADPR-mediated Ca2+ release from the ER Ca2+ stores. cADPR-mediated Ca2+ release regulates the Ca2+ influx through store-operated Ca2+ entry (SOCE), resulting in insulin secretion in pancreatic β cells. GLP-1, an insulin secretion inducing hormone, also uses similar Ca2+signalling pathway for insulin secretion in pancreatic β cells.
Paper: Arginine Thiazolidine Carboxylate Stimulates Insulin Secretion through Production of Ca2+-Mobilizing Second Messengers NAADP and cADPR in Pancreatic Islets. Dae-Ryoung Park, et al. PLoS One. 2015;10(8):e0134962. PMC4527757, Fig 7
Pathway figure: Arginine Thiazolidine Carboxylate Stimulates Insulin Secretion through Production of Ca2+-Mobilizing Second Messengers NAADP and cADPR in Pancreatic Islets
